A KEGG ortholog group

## Reactions catalysed
* L-2-Aminoadipate + ATP <=> L-2-Aminoadipate adenylate + Diphosphate (R03098)
* alpha-Aminoadipoyl-S-acyl enzyme + NADPH + H+ <=> L-2-Aminoadipate 6-semialdehyde + Holo-Lys2 + NADP+ (R04390)
* L-2-Aminoadipate adenylate + Holo-Lys2 <=> alpha-Aminoadipoyl-S-acyl enzyme + AMP (R04863)
* L-2-Aminoadipate 6-semialdehyde + NADP+ + AMP + Diphosphate <=> L-2-Aminoadipate + NADPH + H+ + ATP (R11679)

## Pathways
* Lysine biosynthesis (map00300)
* Metabolic pathways (map01100)
* Biosynthesis of secondary metabolites (map01110)
* Biosynthesis of amino acids (map01230)

## Modules
* Lysine biosynthesis, AAA pathway, 2-oxoglutarate => 2-aminoadipate => lysine (M00030)

## Functional classification
* Enzymes > 1. Oxidoreductases > 1.2  Acting on the aldehyde or oxo group of donors > 1.2.1  With NAD+ or NADP+ as acceptor > 1.2.1.95  this ortholog

Name of this ortholog: L-2-aminoadipate reductase
KEGG ortholog K00143
Symbol: LYS2
EC: 1.2.1.95

## Genes in model organisms
* Saccharomyces cerevisiae (budding yeast): LYS2
* Schizosaccharomyces pombe (fission yeast): lys1

## Cross-references
* COG: COG1020 COG3320

## References
* Ehmann DE et al. Lysine biosynthesis in Saccharomyces cerevisiae: mechanism of alpha-aminoadipate reductase (Lys2) involves posttranslational phosphopantetheinylation by Lys5. Biochemistry 38:6171-7 (1999) doi:10.1021/bi9829940
